# Heat shock protein HSP 90-beta (gene HSP90AB1, UniProt P11499, HMDBP14552); also called Heat shock 84 kDa, Tumor-specific transplantation 84 kDa antigen, HSP 84, HSP84, TSTA

Organism: Mus musculus
Specific function: Molecular chaperone that promotes the maturation, structural maintenance and proper regulation of specific target proteins involved for instance in cell cycle control and signal transduction. Undergoes a functional cycle linked to its ATPase activity. This cycle probably induces conformational changes in the client proteins, thereby causing their activation. Interacts dynamically with various co-chaperones that modulate its substrate recognition, ATPase cycle and chaperone function. Engages with a range of client protein classes via its interaction with various co-chaperone proteins or complexes, that act as adapters, simultaneously able to interact with the specific client and the central chaperone itself. Recruitment of ATP and co-chaperone followed by client protein forms a functional chaperone. After the completion of the chaperoning process, properly folded client protein and co-chaperone leave HSP90 in an ADP-bound partially open conformation and finally, ADP is released from HSP90 which acquires an open conformation for the next cycle. Apart from its chaperone activity, it also plays a role in the regulation of the transcription machinery. HSP90 and its co-chaperones modulate transcription at least at three different levels. They first alter the steady-state levels of certain transcription factors in response to various physiological cues. Second, they modulate the activity of certain epigenetic modifiers, such as histone deacetylases or DNA methyl transferases, and thereby respond to the change in the environment. Third, they participate in the eviction of histones from the promoter region of certain genes and thereby turn on gene expression. Antagonizes STUB1-mediated inhibition of TGF-beta signaling via inhibition of STUB1-mediated SMAD3 ubiquitination and degradation. Promotes cell differentiation by chaperoning BIRC2 and thereby protecting from auto-ubiquitination and degradation by the proteasomal machinery. Main chaperone involved in the phosphorylation/activation of the STAT1 by chaperoning both JAK2 and PRKCE under heat shock and in turn, activates its own transcription. Involved in the translocation into ERGIC (endoplasmic reticulum-Golgi intermediate compartment) of leaderless cargos (lacking the secretion signal sequence) such as the interleukin 1/IL-1; the translocation process is mediated by the cargo receptor TMED10.
Domains: HATPase_c (PF02518), HSP90 (PF00183)

## Pathways
Antigen processing and presentation (map04612); Chemical carcinogenesis - receptor activation (map05207); Estrogen signaling pathway (map04915); Fluid shear stress and atherosclerosis (map05418); IL-17 signaling pathway (map04657); Lipid and atherosclerosis (map05417); Necroptosis (map04217); NOD-like receptor signaling pathway (map04621); PI3K-Akt signaling pathway (map04151); Progesterone-mediated oocyte maturation (map04914); Prostate cancer (map05215); Protein processing in endoplasmic reticulum (map04141); Salmonella infection (map05132); Th17 cell differentiation (map04659)

## Associated metabolites
TGF-beta

## Gene Ontology
Biological process: response to drug; positive regulation of protein serine/threonine kinase activity; placenta development; positive regulation of nitric oxide biosynthetic process; positive regulation of protein kinase B signaling cascade; protein folding; response to organic substance; response to cocaine; negative regulation of apoptotic process; response to salt stress; cellular response to heat; negative regulation of neuron apoptotic process; positive regulation of cell size; positive regulation of protein binding; protein stabilization; positive regulation of protein localization to cell surface; positive regulation of protein import into nucleus; negative regulation of cell cycle arrest; positive regulation of peptidyl-serine phosphorylation; cellular response to organic cyclic compound; axon extension; central nervous system neuron axonogenesis; regulation of interferon-gamma-mediated signaling pathway; regulation of type I interferon-mediated signaling pathway; cellular response to interleukin-4; telomere maintenance via telomerase; positive regulation of phosphoprotein phosphatase activity; positive regulation of cell differentiation; negative regulation of proteasomal protein catabolic process; supramolecular fiber organization; chaperone-mediated protein complex assembly; establishment of cell polarity; positive regulation of telomerase activity; regulation of cellular protein localization; regulation of protein ubiquitination; telomerase holoenzyme complex assembly; negative regulation of proteasomal ubiquitin-dependent protein catabolic process; virion attachment to host cell; positive regulation of transforming growth factor beta receptor signaling pathway; negative regulation of complement-dependent cytotoxicity; negative regulation of protein metabolic process; negative regulation of transforming growth factor beta activation; positive regulation of cyclin-dependent protein kinase activity
Cellular component: cytosol; cytoplasm; mitochondrion; plasma membrane; nucleus; cell surface; perinuclear region of cytoplasm; extracellular region; neuronal cell body; apical plasma membrane; basolateral plasma membrane; melanosome; brush border membrane; lysosomal membrane; inclusion body; signalosome; protein-containing complex; axonal growth cone; dendritic growth cone; aryl hydrocarbon receptor complex; dynein axonemal particle; HSP90-CDC37 chaperone complex; ooplasm; sperm head plasma membrane
Molecular function: ATP binding; protein homodimerization activity; identical protein binding; GTP binding; protein kinase binding; peptide binding; ATPase activity; double-stranded RNA binding; ATP-dependent protein binding; dATP binding; protein dimerization activity; UTP binding; heat shock protein binding; kinase binding; unfolded protein binding; ion channel binding; ubiquitin protein ligase binding; disordered domain specific binding; nitric-oxide synthase regulator activity; protein folding chaperone; DNA polymerase binding; CTP binding; histone deacetylase binding; sulfonylurea receptor binding; tau protein binding; TPR domain binding; histone methyltransferase binding

## References
PMID 16141072, PMID 2469626, PMID 21183079, PMID 19468303, PMID 17242355, PMID 19144319, PMID 23806337, PMID 19131326, PMID 16139798, PMID 18034455, PMID 18630941, PMID 17208939, PMID 2925609, PMID 3458168, PMID 8289821, PMID 17947660, PMID 27686098, PMID 27496612, PMID 2445630, PMID 1976316, PMID 9798653, PMID 1406681, PMID 15642353, PMID 17622165, PMID 21689689, PMID 22556278